Regulon: T-box(Ile) regulon
Species: Staphylococcus haemolyticus JCSC1435
Database: RegPrecise 3
Biological process: Amino acid metabolism
Effector: Ile-tRNA
Regulator family: RF00230
Regulog: T-box(Ile) - Staphylococcaceae
Regulator type: RNA regulatory element
Size: 1 genes in 1 operons
Method: comparative genomics reconstruction; positions are relative to the first gene's start codon

Regulated operons:
- ileS. Element: TAAAATAAGTCAGAC... at -218 (score 86.2). Genes: ileS (SH1722): Isoleucyl-tRNA synthetase (EC 6.1.1.5).
